Pathway figure: Subthreshold Thermal Stress Aggravates Methamphetamine-Induced Cardiomyocyte Pyroptosis via the Mitochondrial ROS/BAX/mtDNA/NLRP3 Pathway
Paper: Subthreshold Thermal Stress Aggravates Methamphetamine-Induced Cardiomyocyte Pyroptosis via the Mitochondrial ROS/BAX/mtDNA/NLRP3 Pathway. Mengmeng Wang, et al. Int J Mol Sci. 2026 Jun;27(11). PMC13256843, F7
Automatic matches of the figure's words to Homo sapiens gene names (unchecked): BAX, STS, NLRP3, GSDMD
Automatic matches of the figure's words to Mus musculus gene names (unchecked): Bax, Sts, Nlrp3, Gsdmd, Il1

Caption: Subthreshold Thermal Stress Aggravates Methamphetamine-Induced Cardiomyocyte Pyroptosis via the Mitochondrial ROS/BAX/mtDNA/NLRP3 Pathway. The graphical abstract provides an overview of the core molecular pathways involved in METH/STS causing cardiac damage. METH/STS exposure induces a burst of mitochondrial ROS by inhibiting mitochondrial respiratory chain complex I, activates BAX and causes mtDNA leakage into the cytoplasm, and therefore activates the NLRP3 inflammasome and caspase-1/GSDMD-dependent pyroptosis, while MitoQ reversed METH/STS-induced myocardial injury by alleviating oxidative stress. The graphical abstract was created using BioRender.com
